Reaction: Dihydroxyacetone + DhaK <-> Enzyme-ligand complex (SABIO-RK)

Citrobacter freundii: glycerone kinase (EC 2.7.1.29), dhaK (P45510). Source: Phosphoenolpyruvate- and ATP-dependent dihydroxyacetone kinases: covalent substrate-binding and kinetic mechanism (PMID 15476397).
  Dihydroxyacetone + DhaK => Enzyme-ligand complex; concentration(DhaK) 1e-05 M, concentration(Dihydroxyacetone) 6e-06 to 0.0002 M, Kd(Dihydroxyacetone) 7e-05 M
Escherichia coli: phosphoenolpyruvate---glycerone phosphotransferase (EC 2.7.1.121), dhaK (P76015). Source: Phosphoenolpyruvate- and ATP-dependent dihydroxyacetone kinases: covalent substrate-binding and kinetic mechanism (PMID 15476397).
  Dihydroxyacetone + DhaK => Enzyme-ligand complex